References for The Sea Anemone Peptide Toxin Class 4 (SHTX) Family (TC 8.B.15)
============================================================

Kolesova, Y.S., Y.Y. Stroylova, E.E. Maleeva, A.M. Moysenovich, D.V. Pozdyshev, V.I. Muronetz, and Y.A. Andreev. (2023). Modulation of TRPV1 and TRPA1 Channels Function by Sea Anemones'' Peptides Enhances the Viability of SH-SY5Y Cell Model of Parkinson''s Disease. Int J Mol Sci 25:.
Osmakov, D.I., S.A. Kozlov, Y.A. Andreev, S.G. Koshelev, N.P. Sanamyan, K.E. Sanamyan, I.A. Dyachenko, D.A. Bondarenko, A.N. Murashev, K.S. Mineev, A.S. Arseniev, and E.V. Grishin. (2013). Sea anemone peptide with uncommon β-hairpin structure inhibits acid-sensing ion channel 3 (ASIC3) and reveals analgesic activity. J. Biol. Chem. 288: 23116-23127.